GRIPAP1 (Homo sapiens): relations recorded in Comparative Toxicogenomics Database
Pathway Commons computed the links between genes from records about chemicals. Many just mean that two genes share a chemical or a treatment in the cited papers.

GRIPAP1 has its expression controlled by INS [PMID 28628672].
GRIPAP1 has its state changed by OGA.
GRIPAP1 is affected by 3-isobutyl-1-methyl-7H-xanthine [PMID 28628672]; FR900359 [PMID 37730182]; Lactic Acid [PMID 30851411]; N(alpha)-methyl-L-tryptophan [PMID 31054353]; Resveratrol [PMID 23557933]; aflatoxin B1 [PMID 30157460]; aristolochic acid A [PMID 33212167]; benzo[a]pyrene [PMID 27901495]; bisphenol A [PMID 28628672, 31601247, 33376534]; caffeine [PMID 35688186]; crocidolite asbestos [PMID 29523930]; dexamethasone [PMID 28628672]; enzyme inhibitor [PMID 23301498]; fulvestrant [PMID 31601247]; indometacin [PMID 28628672]; ivermectin [PMID 32959892]; ozone [PMID 35430440]; valproic acid [PMID 29154799].